Pathway: iron-sulfur cluster biosynthesis
Organism: Shewanella denitrificans (strain OS217 / ATCC BAA-1090 / DSM 15013)

Class: Cofactor biosynthesis

Member: Cysteine desulfurase IscS, gene iscS (Sden_1458), UniProt Q12P83, EC 2.8.1.7
  (sulfur carrier)-H + L-cysteine = (sulfur carrier)-SH + L-alanine [RHEA:43892]
  Cofactors: pyridoxal 5'-phosphate
  Location: Cytoplasm
  Function: Master enzyme that delivers sulfur to a number of partners involved in Fe-S cluster assembly, tRNA modification or cofactor biosynthesis. Catalyzes the removal of elemental sulfur atoms from cysteine to produce alanine. Functions as a sulfur delivery protein for Fe-S cluster synthesis onto IscU, an Fe-S scaffold assembly protein, as well as other S acceptor proteins.
  Evidence for the pathway: by sequence model
